One subsystem of Immanuel2024 - Bacillus subtilis Levan Biosynthesis (BioModels MODEL2504110001), a genome-scale metabolic model of Bacillus subtilis: 244 reactions and 232 genes (part 1 of 2).

1. 2 hydroxymethyl phenol transport inout via proton symport
   2 Hydroxymethyl phenol [extracellular] + H [extracellular] <=> 2 Hydroxymethyl phenol [cytoplasm or Unknown] + H [cytoplasm or Unknown]

2. 2 Phosphoglycolate transport inout via proton symport
   2_Phosphoglycolate [extracellular] + H [extracellular] <=> 2_Phosphoglycolate [cytoplasm or Unknown] + H [cytoplasm or Unknown]

3. D Glycerate 2 phosphate transport inout via proton symport
   D Glycerate 2 phosphate [extracellular] + H [extracellular] <=> D Glycerate 2 phosphate [cytoplasm or Unknown] + H [cytoplasm or Unknown]

4. 3 aminobutyrate transport in via proton symport
   3 aminobutanoic acid [extracellular] + H [extracellular] => 3 aminobutanoic acid [cytoplasm or Unknown] + H [cytoplasm or Unknown]
   Genes: BG11328

5. 3 AMP transport inout via proton symport
   3 AMP [extracellular] + H [extracellular] <=> 3 AMP [cytoplasm or Unknown] + H [cytoplasm or Unknown]

6. 3 CMP transport in via proton symport
   3 CMP [extracellular] + H [extracellular] <=> 3 CMP [cytoplasm or Unknown] + H [cytoplasm or Unknown]

7. Guanosine 3 phsophate transport inout via proton symport
   Guanosine 3 phosphate [extracellular] + H [extracellular] <=> Guanosine 3 phosphate [cytoplasm or Unknown] + H [cytoplasm or Unknown]

8. 3 Phospho D glycerate transport inout via proton symport
   3 Phospho D glycerate [extracellular] + H [extracellular] <=> 3 Phospho D glycerate [cytoplasm or Unknown] + H [cytoplasm or Unknown]

9. 3 UMP transport in via proton symport
   3 UMP [extracellular] + H [extracellular] <=> 3 UMP [cytoplasm or Unknown] + H [cytoplasm or Unknown]

10. 5 Methylthio D ribose transport inout via proton symport
   5 Methylthio D ribose [extracellular] + H [extracellular] <=> 5 Methylthio D ribose [cytoplasm or Unknown] + H [cytoplasm or Unknown]

11. 6 Phospho D gluconate transport inout via proton symport
   6 Phospho D gluconate [extracellular] + H [extracellular] <=> 6 Phospho D gluconate [cytoplasm or Unknown] + H [cytoplasm or Unknown]

12. L arabinitol transport via passive diffusion
   L_Arabinitol [extracellular] <=> L_Arabinitol [cytoplasm or Unknown]

13. acetoacetate transport via proton symport
   Acetoacetate [extracellular] + H [extracellular] <=> Acetoacetate [cytoplasm or Unknown] + H [cytoplasm or Unknown]

14. N acetyl D mannosamine proton symport
   N Acetyl D mannosamine [extracellular] + H [extracellular] => N Acetyl D mannosamine [cytoplasm or Unknown] + H [cytoplasm or Unknown]

15. N acetylneuraminate proton symport
   N_Acetylneuraminate [extracellular] + H [extracellular] => N_Acetylneuraminate [cytoplasm or Unknown] + H [cytoplasm or Unknown]

16. acetate transport inout via proton symport
   Acetate [extracellular] + H [extracellular] <=> Acetate [cytoplasm or Unknown] + H [cytoplasm or Unknown]

17. adenine transport in via proton symport
   Adenine [extracellular] + H [extracellular] => Adenine [cytoplasm or Unknown] + H [cytoplasm or Unknown]

18. adenosine transport in via proton symport reversible
   Adenosine [extracellular] + H [extracellular] <=> Adenosine [cytoplasm or Unknown] + H [cytoplasm or Unknown]
   Genes: BG12548

19. 2 oxoglutarate transport in via proton symport
   2_Oxoglutarate [extracellular] + H [extracellular] => 2_Oxoglutarate [cytoplasm or Unknown] + H [cytoplasm or Unknown]
   Genes: BG12951 or BG13473

20. D alanine transport in via proton symport
   D_Alanine [extracellular] + H [extracellular] => D_Alanine [cytoplasm or Unknown] + H [cytoplasm or Unknown]
   Genes: BG13784 or BG12752 or BG11798

21. L alanine transport in via proton symport
   L_Alanine [extracellular] + H [extracellular] => L_Alanine [cytoplasm or Unknown] + H [cytoplasm or Unknown]
   Genes: BG13784 or BG12752 or BG11798

22. allantoin transport in via proton symport
   Allantoin [extracellular] + H [extracellular] => Allantoin [cytoplasm or Unknown] + H [cytoplasm or Unknown]

23. AMP transport inout via proton symport
   AMP [extracellular] + H [extracellular] <=> AMP [cytoplasm or Unknown] + H [cytoplasm or Unknown]

24. antimonite transporter via uniport
   Antimonite_Sb [cytoplasm or Unknown] => Antimonite_Sb [extracellular]
   Genes: BG11303

25. D arabinose reversible transport
   D_Arabinose [extracellular] <=> D_Arabinose [cytoplasm or Unknown]

26. L arabinose transport via ABC system, EC 3.6.3.17
   L_Arabinose [extracellular] + ATP [cytoplasm or Unknown] + H2O [cytoplasm or Unknown] => ADP [cytoplasm or Unknown] + L_Arabinose [cytoplasm or Unknown] + H [cytoplasm or Unknown] + Phosphate [cytoplasm or Unknown]
   Genes: BG11910 and BG11911 and BG11912

27. L arabinose transport via proton symport
   L_Arabinose [extracellular] + H [extracellular] => L_Arabinose [cytoplasm or Unknown] + H [cytoplasm or Unknown]
   Genes: BG11907

28. L arginine phosphate transport inout via proton symport
   L Arginine phosphate [extracellular] + H [extracellular] <=> L Arginine phosphate [cytoplasm or Unknown] + H [cytoplasm or Unknown]

29. L arginine transport via ABC system, EC 3.6.3.21
   L_Arginine [extracellular] + ATP [cytoplasm or Unknown] + H2O [cytoplasm or Unknown] => ADP [cytoplasm or Unknown] + L_Arginine [cytoplasm or Unknown] + H [cytoplasm or Unknown] + Phosphate [cytoplasm or Unknown]
   Genes: BG11727 and BG11728 and BG11729

30. L arginine transport in via proton symport
   L_Arginine [extracellular] + H [extracellular] => L_Arginine [cytoplasm or Unknown] + H [cytoplasm or Unknown]
   Genes: BG14154 or BG10933 or BG10624

31. arsenobetaine transport in via ABC system
   ARSENOBETAINE [extracellular] + ATP [cytoplasm or Unknown] + H2O [cytoplasm or Unknown] => ADP [cytoplasm or Unknown] + ARSENOBETAINE [cytoplasm or Unknown] + H [cytoplasm or Unknown] + Phosphate [cytoplasm or Unknown]
   Genes: (BG12637 and BG12638 and BG12639 and BG12640) or (BG11370 and BG11371 and BG11372)

32. arsenobetaine transport in via proton symport
   ARSENOBETAINE [extracellular] + H [extracellular] => ARSENOBETAINE [cytoplasm or Unknown] + H [cytoplasm or Unknown]
   Genes: BG11958

33. Arsenate transporter
   Arsenate [cytoplasm or Unknown] => Arsenate [extracellular]
   Genes: BG11303

34. arsenite transporter via uniport
   arsenite [cytoplasm or Unknown] => arsenite [extracellular]
   Genes: BG12527 or BG12148 or BG11303

35. L asparagine transport in via proton symport
   L_Asparagine [extracellular] + H [extracellular] => L_Asparagine [cytoplasm or Unknown] + H [cytoplasm or Unknown]

36. L aspartate transport in via proton symport
   L_Aspartate [extracellular] + H [extracellular] => L_Aspartate [cytoplasm or Unknown] + H [cytoplasm or Unknown]

37. Bile acid transport in via sodium symport
   Bile_acid [extracellular] + Sodium [extracellular] => Bile_acid [cytoplasm or Unknown] + Sodium [cytoplasm or Unknown]
   Genes: BG13529

38. Butanediol transport inout via proton symport
   R R 2 3 Butanediol [extracellular] + H [extracellular] <=> R R 2 3 Butanediol [cytoplasm or Unknown] + H [cytoplasm or Unknown]

39. butanesulfonate transport via ABC system
   ATP [cytoplasm or Unknown] + butanesulfonate [extracellular] + H2O [cytoplasm or Unknown] => ADP [cytoplasm or Unknown] + butanesulfonate [cytoplasm or Unknown] + H [cytoplasm or Unknown] + Phosphate [cytoplasm or Unknown]
   Genes: BG10656 and BG12232 and BG10657

40. Cobalamin uptake in via ABC transport
   ATP [cytoplasm or Unknown] + Cob II alamin [extracellular] + H2O [cytoplasm or Unknown] => ADP [cytoplasm or Unknown] + Cob II alamin [cytoplasm or Unknown] + H [cytoplasm or Unknown] + Phosphate [cytoplasm or Unknown]
   Genes: BG14141 and BG14142 and BG14143

41. cadmium transport out via ABC system, EC 3.6.3.3, 3.6.3.46
   ATP [cytoplasm or Unknown] + Cadmium [cytoplasm or Unknown] + H2O [cytoplasm or Unknown] => ADP [cytoplasm or Unknown] + Cadmium [extracellular] + H [cytoplasm or Unknown] + Phosphate [cytoplasm or Unknown]
   Genes: BG13325 or BG14105

42. choline transport via ABC system
   ATP [cytoplasm or Unknown] + Choline [extracellular] + H2O [cytoplasm or Unknown] => ADP [cytoplasm or Unknown] + Choline [cytoplasm or Unknown] + H [cytoplasm or Unknown] + Phosphate [cytoplasm or Unknown]
   Genes: (BG12633 and BG12634 and BG12635 and BG12636) or (BG12637 and BG12638 and BG12639 and BG12640)

43. choline sulfate transport in via ABC system
   ATP [cytoplasm or Unknown] + Choline_sulfate [extracellular] + H2O [cytoplasm or Unknown] => ADP [cytoplasm or Unknown] + Choline_sulfate [cytoplasm or Unknown] + H [cytoplasm or Unknown] + Phosphate [cytoplasm or Unknown]
   Genes: BG12637 and BG12638 and BG12639 and BG12640

44. chorismate transport inout via proton symport
   Chorismate [extracellular] + H [extracellular] <=> Chorismate [cytoplasm or Unknown] + H [cytoplasm or Unknown]

45. L Citrulline transport in via proton symport
   L_Citrulline [extracellular] + H [extracellular] => L_Citrulline [cytoplasm or Unknown] + H [cytoplasm or Unknown]

46. citrate transport in via Mn complex
   Citrate [extracellular] + H [extracellular] + Mn2 [extracellular] => Citrate [cytoplasm or Unknown] + H [cytoplasm or Unknown] + Mn2 [cytoplasm or Unknown]
   Genes: BG11832

47. citrate transport inout via proton symport
   Citrate [extracellular] + H [extracellular] <=> Citrate [cytoplasm or Unknown] + H [cytoplasm or Unknown]
   Genes: BG12546 or BG12279

48. citrate transport in via Ni complex
   Citrate [extracellular] + H [extracellular] + Ni2 [extracellular] => Citrate [cytoplasm or Unknown] + H [cytoplasm or Unknown] + Ni2 [cytoplasm or Unknown]
   Genes: BG11832

49. citrate transport in via Co complex
   Citrate [extracellular] + Co2 [extracellular] + H [extracellular] => Citrate [cytoplasm or Unknown] + Co2 [cytoplasm or Unknown] + H [cytoplasm or Unknown]
   Genes: BG11832

50. CMP transport inout via proton symport
   CMP [extracellular] + H [extracellular] <=> CMP [cytoplasm or Unknown] + H [cytoplasm or Unknown]

51. CO2 transport out via diffusion
   CO2 [extracellular] <=> CO2 [cytoplasm or Unknown]

52. L carnitine transport via ABC system
   ATP [cytoplasm or Unknown] + L_Carnitine [extracellular] + H2O [cytoplasm or Unknown] => ADP [cytoplasm or Unknown] + L_Carnitine [cytoplasm or Unknown] + H [cytoplasm or Unknown] + Phosphate [cytoplasm or Unknown]
   Genes: BG12637 and BG12638 and BG12639 and BG12640

53. chromate transport out via proton antiport
   chromate_CrO4 [cytoplasm or Unknown] + H [extracellular] => chromate_CrO4 [extracellular] + H [cytoplasm or Unknown]
   Genes: BG12521 or BG12520

54. cytosine transport in via proton symport
   Cytosine [extracellular] + H [extracellular] => Cytosine [cytoplasm or Unknown] + H [cytoplasm or Unknown]
   Genes: BG12548

55. Crotonobetaine transport in via ABC system
   ATP [cytoplasm or Unknown] + crotonobetaine [extracellular] + H2O [cytoplasm or Unknown] => ADP [cytoplasm or Unknown] + crotonobetaine [cytoplasm or Unknown] + H [cytoplasm or Unknown] + Phosphate [cytoplasm or Unknown]
   Genes: BG12637 and BG12638 and BG12639 and BG12640

56. Cys Gly transport in via symport
   Cys_Gly [extracellular] + H [extracellular] => Cys_Gly [cytoplasm or Unknown] + H [cytoplasm or Unknown]

57. L cystine transport via ABC system
   ATP [cytoplasm or Unknown] + L_Cystine [extracellular] + H2O [cytoplasm or Unknown] => ADP [cytoplasm or Unknown] + L_Cystine [cytoplasm or Unknown] + H [cytoplasm or Unknown] + Phosphate [cytoplasm or Unknown]

58. L cysteine transport via ABC system, EC 3.6.3.21
   ATP [cytoplasm or Unknown] + L_Cysteine [extracellular] + H2O [cytoplasm or Unknown] => ADP [cytoplasm or Unknown] + L_Cysteine [cytoplasm or Unknown] + H [cytoplasm or Unknown] + Phosphate [cytoplasm or Unknown]

59. cytidine transport in via proton symport
   Cytidine [extracellular] + H [extracellular] => Cytidine [cytoplasm or Unknown] + H [cytoplasm or Unknown]
   Genes: BG11150 or BG10984 or BG14047

60. Copper export via ATPase, EC 3.6.3, 3.6.3.4
   ATP [cytoplasm or Unknown] + Cu2 [cytoplasm or Unknown] + H2O [cytoplasm or Unknown] => ADP [cytoplasm or Unknown] + Cu2 [extracellular] + H [cytoplasm or Unknown] + Phosphate [cytoplasm or Unknown]
   Genes: BG14106 or BG12046

61. deoxyadenosine transport in via proton symport
   Deoxyadenosine [extracellular] + H [extracellular] => Deoxyadenosine [cytoplasm or Unknown] + H [cytoplasm or Unknown]
   Genes: BG12548

62. deoxycytidine transport in via proton symport
   Deoxycytidine [extracellular] + H [extracellular] => Deoxycytidine [cytoplasm or Unknown] + H [cytoplasm or Unknown]
   Genes: BG10984 or BG11150 or BG14047

63. 2 dehydro 3 deoxy D gluconate transport via proton symport reversible
   2 Dehydro 3 deoxy D gluconate [extracellular] + H [extracellular] <=> 2 Dehydro 3 deoxy D gluconate [cytoplasm or Unknown] + H [cytoplasm or Unknown]
   Genes: BG11399

64. Dextrin transport in via proton symport
   Dextrin [extracellular] + H [extracellular] => Dextrin [cytoplasm or Unknown] + H [cytoplasm or Unknown]

65. Dihydroxyacetone transport via facilitated diffusion
   Dihydroxyacetone [extracellular] <=> Dihydroxyacetone [cytoplasm or Unknown]

66. Dipeptide transport via ABC system ala asp
   ala_L_asp_L [extracellular] + ATP [cytoplasm or Unknown] + H2O [cytoplasm or Unknown] => ADP [cytoplasm or Unknown] + ala_L_asp_L [cytoplasm or Unknown] + H [cytoplasm or Unknown] + Phosphate [cytoplasm or Unknown]
   Genes: BG10843 and BG10844 and BG10845 and BG10846

67. Dipeptide transport via ABC system gly glu
   ATP [cytoplasm or Unknown] + Gly glu L C7H11N2O5 [extracellular] + H2O [cytoplasm or Unknown] => ADP [cytoplasm or Unknown] + Gly glu L C7H11N2O5 [cytoplasm or Unknown] + H [cytoplasm or Unknown] + Phosphate [cytoplasm or Unknown]
   Genes: BG10843 and BG10844 and BG10845 and BG10846

68. Dipeptide transport via ABC system gly met
   ATP [cytoplasm or Unknown] + Gly_Met [extracellular] + H2O [cytoplasm or Unknown] => ADP [cytoplasm or Unknown] + Gly_Met [cytoplasm or Unknown] + H [cytoplasm or Unknown] + Phosphate [cytoplasm or Unknown]
   Genes: BG10843 and BG10844 and BG10845 and BG10846

69. Dipeptide transport via ABC system met ala
   ATP [cytoplasm or Unknown] + H2O [cytoplasm or Unknown] + met_L_ala_L [extracellular] => ADP [cytoplasm or Unknown] + H [cytoplasm or Unknown] + met_L_ala_L [cytoplasm or Unknown] + Phosphate [cytoplasm or Unknown]
   Genes: BG10843 and BG10844 and BG10845 and BG10846

70. Dipeptide transport via ABC system gly asp
   ATP [cytoplasm or Unknown] + Gly asp L C6H9N2O5 [extracellular] + H2O [cytoplasm or Unknown] => ADP [cytoplasm or Unknown] + Gly asp L C6H9N2O5 [cytoplasm or Unknown] + H [cytoplasm or Unknown] + Phosphate [cytoplasm or Unknown]
   Genes: BG10843 and BG10844 and BG10845 and BG10846

71. Dipeptide transport via ABC system gly pro L
   ATP [cytoplasm or Unknown] + Gly pro L C7H12N2O3 [extracellular] + H2O [cytoplasm or Unknown] => ADP [cytoplasm or Unknown] + Gly pro L C7H12N2O3 [cytoplasm or Unknown] + H [cytoplasm or Unknown] + Phosphate [cytoplasm or Unknown]
   Genes: BG10843 and BG10844 and BG10845 and BG10846

72. Dipeptide transport via ABC system cgly
   ATP [cytoplasm or Unknown] + Cys_Gly [extracellular] + H2O [cytoplasm or Unknown] => ADP [cytoplasm or Unknown] + Cys_Gly [cytoplasm or Unknown] + H [cytoplasm or Unknown] + Phosphate [cytoplasm or Unknown]
   Genes: BG10843 and BG10844 and BG10845 and BG10846

73. Dipeptide transport via ABC system ala gln
   Ala_Gln [extracellular] + ATP [cytoplasm or Unknown] + H2O [cytoplasm or Unknown] => ADP [cytoplasm or Unknown] + Ala_Gln [cytoplasm or Unknown] + H [cytoplasm or Unknown] + Phosphate [cytoplasm or Unknown]
   Genes: BG10843 and BG10844 and BG10845 and BG10846

74. Dipeptide transport via ABC system ala glu
   ala_L_glu_L [extracellular] + ATP [cytoplasm or Unknown] + H2O [cytoplasm or Unknown] => ADP [cytoplasm or Unknown] + ala_L_glu_L [cytoplasm or Unknown] + H [cytoplasm or Unknown] + Phosphate [cytoplasm or Unknown]
   Genes: BG10843 and BG10844 and BG10845 and BG10846

75. Dipeptide transport via ABC system ala gly
   L_alanylglycine [extracellular] + ATP [cytoplasm or Unknown] + H2O [cytoplasm or Unknown] => L_alanylglycine [cytoplasm or Unknown] + ADP [cytoplasm or Unknown] + H [cytoplasm or Unknown] + Phosphate [cytoplasm or Unknown]
   Genes: BG10843 and BG10844 and BG10845 and BG10846

76. Dipeptide transport via ABC system ala his
   Ala_His [extracellular] + ATP [cytoplasm or Unknown] + H2O [cytoplasm or Unknown] => ADP [cytoplasm or Unknown] + Ala_His [cytoplasm or Unknown] + H [cytoplasm or Unknown] + Phosphate [cytoplasm or Unknown]
   Genes: BG10843 and BG10844 and BG10845 and BG10846

77. Dipeptide transport via ABC system ala leu
   Ala_Leu [extracellular] + ATP [cytoplasm or Unknown] + H2O [cytoplasm or Unknown] => ADP [cytoplasm or Unknown] + Ala_Leu [cytoplasm or Unknown] + H [cytoplasm or Unknown] + Phosphate [cytoplasm or Unknown]
   Genes: BG10843 and BG10844 and BG10845 and BG10846

78. Dipeptide transport via ABC system ala thr
   ala_L_Thr_L [extracellular] + ATP [cytoplasm or Unknown] + H2O [cytoplasm or Unknown] => ADP [cytoplasm or Unknown] + ala_L_Thr_L [cytoplasm or Unknown] + H [cytoplasm or Unknown] + Phosphate [cytoplasm or Unknown]
   Genes: BG10843 and BG10844 and BG10845 and BG10846

79. Dipeptide transport via ABC system gly asn
   ATP [cytoplasm or Unknown] + Gly asn L C6H11N3O4 [extracellular] + H2O [cytoplasm or Unknown] => ADP [cytoplasm or Unknown] + Gly asn L C6H11N3O4 [cytoplasm or Unknown] + H [cytoplasm or Unknown] + Phosphate [cytoplasm or Unknown]
   Genes: BG10843 and BG10844 and BG10845 and BG10846

80. Dipeptide transport via ABC system gly gln
   ATP [cytoplasm or Unknown] + Gly_Gln [extracellular] + H2O [cytoplasm or Unknown] => ADP [cytoplasm or Unknown] + Gly_Gln [cytoplasm or Unknown] + H [cytoplasm or Unknown] + Phosphate [cytoplasm or Unknown]
   Genes: BG10843 and BG10844 and BG10845 and BG10846

81. Djenkolate transporter via ABC system
   ATP [cytoplasm or Unknown] + Djenkolate [extracellular] + H2O [cytoplasm or Unknown] => ADP [cytoplasm or Unknown] + Djenkolate [cytoplasm or Unknown] + H [cytoplasm or Unknown] + Phosphate [cytoplasm or Unknown]

82. Deoxyribose transport via ABC system
   ATP [cytoplasm or Unknown] + Deoxyribose [extracellular] + H2O [cytoplasm or Unknown] => ADP [cytoplasm or Unknown] + Deoxyribose [cytoplasm or Unknown] + H [cytoplasm or Unknown] + Phosphate [cytoplasm or Unknown]
   Genes: BG10879 and BG10881 and BG10880 and BG10878

83. dTMP transport inout via proton symport
   dTMP [extracellular] + H [extracellular] <=> dTMP [cytoplasm or Unknown] + H [cytoplasm or Unknown]

84. ecotine transport in via ABC system
   ATP [cytoplasm or Unknown] + Ectoine C6H12N2O2 [extracellular] + H2O [cytoplasm or Unknown] => ADP [cytoplasm or Unknown] + Ectoine C6H12N2O2 [cytoplasm or Unknown] + H [cytoplasm or Unknown] + Phosphate [cytoplasm or Unknown]
   Genes: BG12637 and BG12638 and BG12639 and BG12640

85. ethanolamine transport inout via proton symport
   Ethanolamine [extracellular] + H [extracellular] <=> Ethanolamine [cytoplasm or Unknown] + H [cytoplasm or Unknown]
   Genes: BG11894

86. ethanesulfonate transport via ABC system
   ATP [cytoplasm or Unknown] + ethanesulfonate [extracellular] + H2O [cytoplasm or Unknown] => ADP [cytoplasm or Unknown] + ethanesulfonate [cytoplasm or Unknown] + H [cytoplasm or Unknown] + Phosphate [cytoplasm or Unknown]
   Genes: BG10656 and BG12232 and BG10657

87. ethanol transport out via proton antiport
   Ethanol [cytoplasm or Unknown] + H [extracellular] => Ethanol [extracellular] + H [cytoplasm or Unknown]

88. Fructose 6 phosphate transport via phosphate antiport
   D Fructose 6 phosphate [extracellular] + 2 Phosphate [cytoplasm or Unknown] => D Fructose 6 phosphate [cytoplasm or Unknown] + 2 Phosphate [extracellular]

89. iron II transport via ABC system
   ATP [cytoplasm or Unknown] + Fe2 [extracellular] + H2O [cytoplasm or Unknown] => ADP [cytoplasm or Unknown] + Fe2 [cytoplasm or Unknown] + H [cytoplasm or Unknown] + Phosphate [cytoplasm or Unknown]
   Genes: BG10835 and BG10836 and BG10837

90. iron III transport
   Fe3 [extracellular] => Fe3 [cytoplasm or Unknown]
   Genes: BG10573 and BG10574 and BG10575

91. iron III dicitrate transport via ABC system
   ATP [cytoplasm or Unknown] + 2 Citrate [extracellular] + Fe3 [extracellular] + H2O [cytoplasm or Unknown] => ADP [cytoplasm or Unknown] + 2 Citrate [cytoplasm or Unknown] + Fe3 [cytoplasm or Unknown] + H [cytoplasm or Unknown] + Phosphate [cytoplasm or Unknown]
   Genes: BG12876 and BG12901 and BG12902

92. ferrichrome transport via ABC system
   ATP [cytoplasm or Unknown] + Ferrichrome [extracellular] + H2O [cytoplasm or Unknown] => ADP [cytoplasm or Unknown] + Ferrichrome [cytoplasm or Unknown] + H [cytoplasm or Unknown] + Phosphate [cytoplasm or Unknown]
   Genes: (BG12954 and BG12955 and BG12956 and BG12957) or (BG11389 and BG11390 and BG10828 and BG11391) or (BG12034 and BG12035 and BG12036 and BG12037)

93. Ferroxamine transport via ABC system
   ATP [cytoplasm or Unknown] + Ferroxamine [extracellular] + H2O [cytoplasm or Unknown] => ADP [cytoplasm or Unknown] + Ferroxamine [cytoplasm or Unknown] + H [cytoplasm or Unknown] + Phosphate [cytoplasm or Unknown]
   Genes: BG11389 and BG11390 and BG11391 and BG11878

94. folate transport via proton simport
   Folate [extracellular] + H [extracellular] <=> Folate [cytoplasm or Unknown] + H [cytoplasm or Unknown]

95. formate transport in via proton symport
   Formate [extracellular] + H [extracellular] <=> Formate [cytoplasm or Unknown] + H [cytoplasm or Unknown]
   Genes: BG12296

96. fumarate transport inout via proton symport
   Fumarate [extracellular] + H [extracellular] <=> Fumarate [cytoplasm or Unknown] + H [cytoplasm or Unknown]
   Genes: BG12951 or BG12075

97. Glucose 1 phosphate transport via phosphate antiport
   D Glucose 1 phosphate [extracellular] + 2 Phosphate [cytoplasm or Unknown] => D Glucose 1 phosphate [cytoplasm or Unknown] + 2 Phosphate [extracellular]

98. Glucose 6 phosphate transport via phosphate antiport
   D Glucose 6 phosphate [extracellular] + 2 Phosphate [cytoplasm or Unknown] => D Glucose 6 phosphate [cytoplasm or Unknown] + 2 Phosphate [extracellular]

99. 4 aminobutyrate transport in via proton symport
   4_Aminobutanoate [extracellular] + H [extracellular] => 4_Aminobutanoate [cytoplasm or Unknown] + H [cytoplasm or Unknown]
   Genes: BG11328

100. galactarate transport in via proton symport
   D_Galactarate [extracellular] + H [extracellular] => D_Galactarate [cytoplasm or Unknown] + H [cytoplasm or Unknown]
   Genes: BG11160

101. galacturonate transport in via proton symport
   D_Galacturonate [extracellular] + H [extracellular] => D_Galacturonate [cytoplasm or Unknown] + H [cytoplasm or Unknown]
   Genes: BG13210

102. D galactose transport in via proton symport
   D_Galactose [extracellular] + H [extracellular] => D_Galactose [cytoplasm or Unknown] + H [cytoplasm or Unknown]
   Genes: BG11907

103. D glucosamine 6 phosphate reversible uniport
   D Glucosamine 6 phosphate [extracellular] <=> D Glucosamine 6 phosphate [cytoplasm or Unknown]

104. gamma butyrobetaine transport in via ABC system
   ATP [cytoplasm or Unknown] + gamma_butyrobetaine [extracellular] + H2O [cytoplasm or Unknown] => ADP [cytoplasm or Unknown] + gamma_butyrobetaine [cytoplasm or Unknown] + H [cytoplasm or Unknown] + Phosphate [cytoplasm or Unknown]
   Genes: BG12637 and BG12638 and BG12639 and BG12640

105. D gluconate transport via proton symport
   D_Gluconate [extracellular] + H [extracellular] => D_Gluconate [cytoplasm or Unknown] + H [cytoplasm or Unknown]
   Genes: BG10650 or BG13554

106. glucarate transport in via proton symport
   D_Glucarate [extracellular] + H [extracellular] => D_Glucarate [cytoplasm or Unknown] + H [cytoplasm or Unknown]
   Genes: BG11160

107. glucuronate transport in via proton symport
   D_Glucuronate [extracellular] + H [extracellular] => D_Glucuronate [cytoplasm or Unknown] + H [cytoplasm or Unknown]
   Genes: BG13210

108. D glucose transport in via proton symport
   D_Glucose [extracellular] + H [extracellular] => D_Glucose [cytoplasm or Unknown] + H [cytoplasm or Unknown]
   Genes: BG13075

109. L glutamine transport via ABC system, EC 3.6.3.21
   ATP [cytoplasm or Unknown] + L_Glutamine [extracellular] + H2O [cytoplasm or Unknown] => ADP [cytoplasm or Unknown] + L_Glutamine [cytoplasm or Unknown] + H [cytoplasm or Unknown] + Phosphate [cytoplasm or Unknown]
   Genes: (BG11185 and BG11186 and BG11187) or (BG11486 and BG11487 and BG11488 and BG11485)

110. D glutamate transport in via proton symport
   D_Glutamate [extracellular] + H [extracellular] => D_Glutamate [cytoplasm or Unknown] + H [cytoplasm or Unknown]

111. L glutamate transport in via proton symport
   L_Glutamate [extracellular] + H [extracellular] => L_Glutamate [cytoplasm or Unknown] + H [cytoplasm or Unknown]
   Genes: BG12595 or BG11015

112. Naglutamate symport
   L_Glutamate [extracellular] + Sodium [extracellular] => L_Glutamate [cytoplasm or Unknown] + Sodium [cytoplasm or Unknown]
   Genes: BG11590 or BG12595

113. glyoxylate transport in via proton symport
   Glyoxylate [extracellular] + H [extracellular] => Glyoxylate [cytoplasm or Unknown] + H [cytoplasm or Unknown]

114. glycerol 3 phosphate transport in via proton symport
   sn Glycerol 3 phosphate [extracellular] + H [extracellular] => sn Glycerol 3 phosphate [cytoplasm or Unknown] + H [cytoplasm or Unknown]
   Genes: BG10645

115. glycine betaine transport via ABC system
   ATP [cytoplasm or Unknown] + Glycine_betaine [extracellular] + H2O [cytoplasm or Unknown] => ADP [cytoplasm or Unknown] + Glycine_betaine [cytoplasm or Unknown] + H [cytoplasm or Unknown] + Phosphate [cytoplasm or Unknown]
   Genes: (BG11370 and BG11371 and BG11372) or (BG12637 and BG12638 and BG12639 and BG12640)

116. betaine glycine betaine transport inout via proton symport
   Glycine_betaine [extracellular] + H [extracellular] <=> Glycine_betaine [cytoplasm or Unknown] + H [cytoplasm or Unknown]
   Genes: BG11958

117. glycolate transport via proton symport reversible
   Glycolate [extracellular] + H [extracellular] <=> Glycolate [cytoplasm or Unknown] + H [cytoplasm or Unknown]
   Genes: BG12001 or BG11875

118. Glycogen transport in
   Glycogen C6H10O5 [extracellular] => Glycogen C6H10O5 [cytoplasm or Unknown]

119. glycerol transport inout via diffusion reversible
   Glycerol [cytoplasm or Unknown] <=> Glycerol [extracellular]
   Genes: BG10186

120. glycine transport inout via proton symport
   Glycine [extracellular] + H [extracellular] <=> Glycine [cytoplasm or Unknown] + H [cytoplasm or Unknown]

121. GMP transport inout via proton symport
   GMP [extracellular] + H [extracellular] <=> GMP [cytoplasm or Unknown] + H [cytoplasm or Unknown]

122. guanosine transport via proton symport
   Guanosine [extracellular] + H [extracellular] <=> Guanosine [cytoplasm or Unknown] + H [cytoplasm or Unknown]
   Genes: BG12548

Subsystem: Transport